Organism: Homo sapiens

Ligands in cell-cell communication lists:
FSTL1 (Follistatin-related protein 1): listed by ConnectomeDB2025, ICELLNET v2, LIANA consensus, connectomeDB2020; secreted ligand; inferred from the human pair; PMID 20054002

Receptor: DIP2A
Protein name: Disco-interacting protein 2 homolog A